Compound: Hexanoic acid
KEGG compound C01585
Also called: Hexanoate; Hexylic acid; n-Caproic acid

## Properties
* Formula: C6H12O2
* Exact mass: 116.0837
* Mol weight: 116.16

## Reactions
* N-Methylhexanamide + H2O <=> Hexanoic acid + Methylamine (R03620, EC 3.5.1.39)

## Classification
* Compounds with biological roles > Organic acids > Carboxylic acids > Monocarboxylic acids
* Compounds with biological roles > Lipids > Fatty acids > Saturated fatty acids
* Lipids > FA  Fatty acyls > FA01 Fatty Acids and Conjugates > FA0101 Straight chain fatty acids
* Phytochemical compounds > Fatty acids related compounds > Fatty acids > Saturated fatty acids

## Cross-references
* CAS: 142-62-1
* PubChem: 4740
* ChEBI: 17120 30776
* LIPIDMAPS: LMFA01010006
* KNApSAcK: C00001218
* PDB-CCD: 6NA[PDBj]
* J-GLOBAL: J2.546A
